PI103
organism not stated, Comparative Toxicogenomics Database, MeSH C522973

PI103 results in decreased activity of protein:
- MTOR, PIK3CA, PIK3CB, PIK3CG, PRKDC (PMID 19584227)

PI103 results in decreased phosphorylation of protein:
- AKT1 (PMID 19584227)

PI103 results in increased activity of protein modified form:
- NOTCH1 (PMID 19382889)

Effects on cell and tissue processes:
- PI103 results in increased apoptotic process, in Neuroglia, Cell Line, Tumor (PMID 21266843)
- PI103 results in increased autophagy, in Neuroglia, Cell Line, Tumor (PMID 21266843)
